# MurD synthetase (UDP-N-acetylmuramoylalanine--D-glutamate ligase, murD, UniProt P14900)

Organism: Escherichia coli K-12
EC: 6.3.2.9

## Function
Involved in ATP binding. Cell wall formation. Catalyzes the addition of glutamate to the nucleotide precursor UDP-N-acetylmuramoyl-L-alanine (UMA).

## Reactions catalysed
UDP-N-acetylmuramoyl-L-alanine + Adenosine triphosphate + D-Glutamic acid => Adenosine diphosphate + Phosphate + UDP-N-acetylmuramoyl-L-alanyl-D-glutamate
UDP-N-Acetylmuramyl-L-Ala + Adenosine triphosphate + D-Glutamic acid => UDP-N-acetylmuramoyl-L-alanyl-D-glutamate + Adenosine diphosphate + Phosphate

## Reactions it takes part in
UDP-N-acetylmuramoylalanine--D-glutamate ligase => MurD synthetase